Organism: Lactococcus lactis subsp. cremoris (strain MG1363)

Sub-pathway: D-glyceraldehyde 3-phosphate and glycerone phosphate from D-glucose
Step 2 of 4: Glucose-6-phosphate isomerase, gene pgi (llmg_2448), UniProt A2RNW8, EC 5.3.1.9
  alpha-D-glucose 6-phosphate = beta-D-fructose 6-phosphate [RHEA:11816]
  Location: Cytoplasm
  Function: Catalyzes the reversible isomerization of glucose-6-phosphate to fructose-6-phosphate.
  Evidence for the pathway: by sequence model
Step 3 of 4: ATP-dependent 6-phosphofructokinase, gene pfkA (llmg_1118), UniProt A2RKA2, EC 2.7.1.11
  beta-D-fructose 6-phosphate + ATP = beta-D-fructose 1,6-bisphosphate + ADP + H(+) [RHEA:16109]
  Cofactors: Mg(2+)
  Regulation: Allosterically activated by ADP and other diphosphonucleosides, and allosterically inhibited by phosphoenolpyruvate.
  Location: Cytoplasm
  Function: Catalyzes the phosphorylation of D-fructose 6-phosphate to fructose 1,6-bisphosphate by ATP, the first committing step of glycolysis.
  Evidence for the pathway: by sequence model

Sub-pathway: D-glyceraldehyde 3-phosphate from glycerone phosphate
Step 1 of 1: Triosephosphate isomerase, gene tpiA (llmg_1424), UniProt A2RL40, EC 5.3.1.1
  D-glyceraldehyde 3-phosphate = dihydroxyacetone phosphate [RHEA:18585]
  Location: Cytoplasm
  Evidence for the pathway: by sequence model

Sub-pathway: pyruvate from D-glyceraldehyde 3-phosphate
Step 2 of 5: Phosphoglycerate kinase, gene pgk (llmg_0253), UniProt A2RHX1, EC 2.7.2.3
  (2R)-3-phosphoglycerate + ATP = (2R)-3-phospho-glyceroyl phosphate + ADP [RHEA:14801]
  Location: Cytoplasm
  Evidence for the pathway: by sequence model
Step 3 of 5: 2,3-bisphosphoglycerate-dependent phosphoglycerate mutase, gene gpmA (llmg_0355), UniProt A2RI67, EC 5.4.2.11
  (2R)-2-phosphoglycerate = (2R)-3-phosphoglycerate [RHEA:15901]
  Evidence for the pathway: by sequence model
Step 4 of 5: Enolase, gene eno (llmg_0617), UniProt A2RIX1, EC 4.2.1.11
  (2R)-2-phosphoglycerate = phosphoenolpyruvate + H2O [RHEA:10164]
  Cofactors: Mg(2+)
  Location: Cytoplasm. Secreted. Cell surface
  Evidence for the pathway: by sequence model

Pathway: glycolysis (carbohydrate degradation) in Lactococcus lactis subsp. cremoris (strain MG1363).
